A biochemical reaction

Equation
20alpha,22beta-Dihydroxycholesterol + Oxygen + 2 Reduced adrenal ferredoxin + 2 H+ <=> 4-Methylpentanal + Pregnenolone + 2 H2O + 2 Oxidized adrenal ferredoxin

Compounds
* H2O (C00001, H2O)
* Oxygen (C00007, O2)
* H+ (C00080, H)
* Reduced adrenal ferredoxin (C00662)
* Oxidized adrenal ferredoxin (C00667)
* Pregnenolone (C01953, C21H32O2)
* 4-Methylpentanal (C02373, C6H12O)
* 20alpha,22beta-Dihydroxycholesterol (C05501, C27H46O3)

Substrate-product pairs
* Pregnenolone / 20alpha,22beta-Dihydroxycholesterol (RC01029)
* 4-Methylpentanal / 20alpha,22beta-Dihydroxycholesterol (RC01030)

Pathways
* Steroid hormone biosynthesis (map00140)
* Metabolic pathways (map01100)

Modules
* Steroid hormone biosynthesis, cholesterol => pregnenolone => progesterone (M00107)

Name of this reaction: 20alpha,22beta-dihydroxycholesterol,ferredoxin:oxygen oxidoreductase (side-chain-cleaving)
KEGG reaction R03933

Enzymes
* cholesterol monooxygenase (side-chain-cleaving) (EC 1.14.15.6)

Orthologs
* cholesterol monooxygenase (side-chain-cleaving) (CYP11A, K00498): human CYP11A1

Comment
* the third step of three-step reaction (see R02724, R01454+R04854+R03933 or R02723+R04855+R03933)

Cross-references
* RHEA: 34346
